A mathematical model


Rules and equations
- d(V_membrane)/dt = (-(i_NaP + i_Na + i_K + i_L + i_tonic_e) + i_app) / C
- d(n_fast_sodium_current_n_gate)/dt = (n_infinity_fast_sodium_current_n_gate - n_fast_sodium_current_n_gate) / tau_n_fast_sodium_current_n_gate
- d(n_potassium_current_n_gate)/dt = (n_infinity_potassium_current_n_gate - n_potassium_current_n_gate) / tau_n_potassium_current_n_gate
- d(h)/dt = (h_infinity - h) / tau_h
- i_Na = g_Na * m_infinity_fast_sodium_current_m_gate^3 * (1 - n_fast_sodium_current_n_gate) * (V_membrane - E_Na)
- m_infinity_fast_sodium_current_m_gate = 1 / (1 + exp((V_fast_sodium_current_m_gate - theta_m_fast_sodium_current_m_gate) / omega_m_fast_sodium_current_m_gate))
- n_infinity_fast_sodium_current_n_gate = 1 / (1 + exp((V_fast_sodium_current_n_gate - theta_n_fast_sodium_current_n_gate) / omega_n_fast_sodium_current_n_gate))
- tau_n_fast_sodium_current_n_gate = tau_n_max_fast_sodium_current_n_gate / cosh((V_fast_sodium_current_n_gate - theta_n_fast_sodium_current_n_gate) / (2 * omega_n_fast_sodium_current_n_gate))
- i_K = g_K * n_potassium_current_n_gate^4 * (V_membrane - E_K)
- n_infinity_potassium_current_n_gate = 1 / (1 + exp((V_potassium_current_n_gate - theta_n_potassium_current_n_gate) / omega_n_potassium_current_n_gate))
- tau_n_potassium_current_n_gate = tau_n_max_potassium_current_n_gate / cosh((V_potassium_current_n_gate - theta_n_potassium_current_n_gate) / (2 * omega_n_potassium_current_n_gate))
- i_NaP = g_NaP * m_infinity_persistent_sodium_current_m_gate * h * (V_membrane - E_Na)
- m_infinity_persistent_sodium_current_m_gate = 1 / (1 + exp((V_persistent_sodium_current_m_gate - theta_m_persistent_sodium_current_m_gate) / omega_m_persistent_sodium_current_m_gate))
- h_infinity = 1 / (1 + exp((V_persistent_sodium_current_h_gate - theta_h) / omega_h))
- tau_h = tau_h_max / cosh((V_persistent_sodium_current_h_gate - theta_h) / (2 * omega_h))
- i_L = g_L * (V_membrane - E_L)

Parameters
V_membrane (V) millivolt; C = 21 picoF; i_app = 0 picoA; E_Na = 50 millivolt; g_Na = 28 nanoS; theta_m_fast_sodium_current_m_gate (theta_m) = -34 millivolt; omega_m_fast_sodium_current_m_gate (omega_m) = -5 millivolt; V_fast_sodium_current_m_gate (V) millivolt; n_fast_sodium_current_n_gate (n); tau_n_max_fast_sodium_current_n_gate (tau_n_max) = 10 millisecond; theta_n_fast_sodium_current_n_gate (theta_n) = -29 millivolt; omega_n_fast_sodium_current_n_gate (omega_n) = -4 millivolt
V_fast_sodium_current_n_gate (V) millivolt; time_fast_sodium_current_n_gate (time) millisecond; g_K = 11.2 nanoS; E_K = -85 millivolt; n_potassium_current_n_gate (n); tau_n_max_potassium_current_n_gate (tau_n_max) = 10 millisecond; theta_n_potassium_current_n_gate (theta_n) = -29 millivolt; omega_n_potassium_current_n_gate (omega_n) = -4 millivolt; V_potassium_current_n_gate (V) millivolt; time_potassium_current_n_gate (time) millisecond; g_NaP = 2.8 nanoS; theta_m_persistent_sodium_current_m_gate (theta_m) = -40 millivolt
omega_m_persistent_sodium_current_m_gate (omega_m) = -6 millivolt; V_persistent_sodium_current_m_gate (V) millivolt; h; tau_h_max = 10000 millisecond; theta_h = -48 millivolt; omega_h = 6 millivolt; V_persistent_sodium_current_h_gate (V) millivolt; time_persistent_sodium_current_h_gate (time) millisecond; g_L = 2.8 nanoS; E_L = -65 millivolt; i_tonic_e picoA; g_tonic_e = 0 nanoS
E_syn_e = 0 millivolt

This is Butera1999_Bursting_Pacemaker_Neuron_Model_1 (BioModels MODEL7891585309).

Publication: PMID 10400966

This is the model without the slow potassium current, model 1, described in the article:
Models of respiratory rhythm generation in the pre-Bötzinger complex. I. Bursting pacemaker neurons.
Butera RJ Jr, Rinzel J, Smith JC. J Neurophysiol. 1999 Jul;82(1):382-97. Pubmed ID: 10400966 , full text at the Journal of Neurophysiology .
Abstract:
A network of oscillatory bursting neurons with excitatory coupling is hypothesized to define the primary kernel for respiratory rhythm generation in the pre-Bötzinger complex (pre-BötC) in mammals. Two minimal models of these neurons are proposed. In model 1, bursting arises via fast activation and slow inactivation of a persistent Na+ current INaP-h. In model 2, bursting arises via a fast-activating persistent Na+ current INaP and slow activation of a K+ current IKS. In both models, action potentials are generated via fast Na+ and K+ currents. The two models have few differences in parameters to facilitate a rigorous comparison of the two different burst-generating mechanisms. Both models are consistent with many of the dynamic features of electrophysiological recordings from pre-BötC oscillatory bursting neurons in vitro, including voltage-dependent activity modes (silence, bursting, and beating), a voltage-dependent burst frequency that can vary from 0.05 to > 1 Hz, and a decaying spike frequency during bursting. These results are robust and persist across a wide range of parameter values for both models. However, the dynamics of model 1 are more consistent with experimental data in that the burst duration decreases as the baseline membrane potential is depolarized and the model has a relatively flat membrane potential trajectory during the interburst interval. We propose several experimental tests to demonstrate the validity of either model and to differentiate between the two mechanisms.
This model was taken from the CellML repository and automatically converted to SBML.
The original model was: Butera, Rinzel, Smith, 1999 version 05
The original CellML model was created and curated by:
Catherine May Lloyd
c.lloyd(at)auckland.ac.nz
The University of Auckland, Bioengineering Institute